Pathway: dUMP biosynthesis
Organism: Caulobacter vibrioides (strain NA1000 / CB15N) (Caulobacter crescentus)

Class: Pyrimidine metabolism

Sub-pathway: dUMP from dCTP (dUTP route)
Step 2 of 2: Deoxyuridine 5'-triphosphate nucleotidohydrolase, gene dut (CCNA_03828), UniProt B8GVZ0, EC 3.6.1.23
  dUTP + H2O = dUMP + diphosphate + H(+) [RHEA:10248]
  Cofactors: Mg(2+)
  Function: This enzyme is involved in nucleotide metabolism: it produces dUMP, the immediate precursor of thymidine nucleotides and it decreases the intracellular concentration of dUTP so that uracil cannot be incorporated into DNA.
  Evidence for the pathway: by sequence model
